Automatic matches of the figure's words to Homo sapiens gene names (unchecked): FH, C3, CD55, C5, CD59

Caption: (A) Complement activation is effectively contained on the surface of normal erythrocytes that express the GPI-linked regulators CD55 (DAF) and CD59. Opsonic C3b may be generated by spontaneous (tick-over) or bystander activation (e.g., due to an infection) but is readily degraded by the plasma enzyme factor I (FI) in concert with the complement regulators factor H (FH), CD55 and CR1 (CD35). Furthermore, CD59 prevents the assembly of the MAC and protects the erythrocyte from autologous complement-mediated lysis (intravascular hemolysis) (B) Lack of GPI-linked CD55 and CD59 leads to the functional ‘dismantling’ of normal complement regulatory activity on the PNH erythrocyte surface, rendering the cell susceptible to autologous complement attack. Complement activation triggered by: spontaneous C3 hydrolysis (via tick-over mechanism); bystander activation; or specific (yet unknown) triggering mechanisms on PNH erythrocyte surfaces leads to C3b generation and surface opsonization that, in the absence of CD55, culminates in uncontrollable C3 fragment opsonization via amplification of the complement response through the alternative pathway and, eventually, in MAC-mediated intravascular hemolysis (i.e., due to the absence of CD59).
Paper: Complement in paroxysmal nocturnal hemoglobinuria: exploiting our current knowledge to improve the treatment landscape. Dimitrios C Mastellos, et al. Expert Rev Hematol. ;7(5):583-598. PMC4383744, F1
Pathway figure: Complement in paroxysmal nocturnal hemoglobinuria: exploiting our current knowledge to improve the treatment landscape
